Caption: Upper part: In nutrient-sufficiency conditions, the presence of serum, amino acids, or glucose would foster the PB1-like interaction between Gαq and p62, leading to basal mTORC1 stimulation and preservation of homeostatic autophagy levels. Upon starvation, Gαq/p62 dissociation would facilitate the PB1-domain-dependent participation of p62 in the autophagic pathway. The release of internal nutrients during autophagy would in turn facilitate Gαq/p62/mTORC1 complex formation and reactivation in order to terminate autophagy. Lower part: Autophagy levels diagram. In response to starvation, there is a controlled and transient upregulation of autophagy, with a subsequent return to basal levels upon the partial recovery of nutrients.
Paper: Gαq activation modulates autophagy by promoting mTORC1 signaling. Sofía Cabezudo, et al. Nat Commun. 2021;12:4540. PMC8316552, F8
Pathway figure: Proposed scaffolding role of GAq in the assembly of active mTORC1 complex to control autophagy in response to different types of nutrient stress
